Caption: Proposed model for the regulation of HRas palmitoylation under physiological conditions and in the presence of HPHG. HRas that has been processed by being sequentially farnesylated, proteolysed, and carboxyl methylated is palmitoylated at Cys181 and Cys184 at the Golgi membrane by the palmitoyl acyltransferase (PAT) under physiological conditions. Palmitoylation of HRas at both sites induces exocytic translocation of this GTPase from the Golgi to the plasma membrane, where it mediates growth factor signaling, including regulating the ERK pathway that is involved in endothelial cell survival. At the plasma membrane, HRas is depalmitoylated by the acyl protein thioesterase (APT), which causes the GTPase to return to the Golgi, where it can then be repalmitoylated and begin the transport cycle again. This cycle is disrupted by reactive oxygen species (ROS) generated by mitochondria, which are elevated by HPHG and can be attenuated by increased MnSOD activity. The increased ROS from the mitochondria in endothelial cells treated with HPHG oxidize either Cys181 or Cys184 on HRas, leading to S-glutathiolation on either cysteine, preventing palmitoylation at these sites. This results in the formation of monopalmitoylated HRas, which becomes trapped at the Golgi, as single-site palmitoylation is insufficient to mediate efficient exocytic transport to the plasma membrane.
Paper: Oxidation of HRas cysteine thiols by metabolic stress prevents palmitoylation in vivo and contributes to endothelial cell apoptosis. Joseph R. Burgoyne, et al. FASEB J. 2012 Feb;26(2):832-841. PMC3290434, F7
Pathway figure: Proposed model for the regulation of HRas palmitoylation under physiological conditions and in the presence of HPHG
